Pathway figure: Simplified schematic of primary TRAF7 interactions with intracellular signaling cascades
Paper: TRAF7 in signaling and disease: emerging mechanisms and clinical implications. Albert Orock, et al. Mol Med. 2026;32(NA). PMC12801879, F2
Candidate Homo sapiens genes, from OCR of the figure and alias matching: MYD88, TRAF7, HOXA5, ROBO4, CYLD

Caption: Simplified schematic of primary TRAF7 interactions with intracellular signaling cascades. (Left) In response to receptor tyrosine kinase (RTK) activation, TRAF7 can inhibit the family of rat sarcoma virus (Ras)-GTPases to regulate the Ras-Raf-MEK1/2-ERK1/2 pathway that leads to cell proliferation and survival. TRAF7 has also been found to modulate MEKK3-MEK5-ERK5 signaling. TRAF7 disrupts the activity of the proto-oncogenic transcription factor c-Myb by inducing SUMOylation. (Middle) TRAF7 participates in canonical nuclear factor kappa-light-chain-enhancer of activated B cells (NF-κβ) signaling in response to toll-like receptor (TLR) or tumor necrosis factor α receptor (TNFR) activation via increasing ubiquitination of NEMO, Iκβ, and p65, with CYLD inhibiting TRAF7’s effects. TRAF7-induced MEKK3 activation can also phosphorylate p38, which can then signal through JNK1/2 and/or the κβ site. Further, TRAF7 can ubiquitinate both the transcription factor HOXA5 and one of its targets, P53. (Right) TRAF7 interaction with roundabout guidance receptor 4 (ROBO4) can inhibit hyperpermeability induced by TNFR activation by maintaining the localization of vascular endothelial (VE)-cadherin function at tight junctions. Protein degradation after ubiquitination is illustrated as the clustered shapes in the center. Raf, rapidly accelerated fibrosarcoma; MEK1/2, mitogen-activated protein kinase 1/2; ERK1/2, extracellular signal-related kinase 1/2; MEKK3, mitogen-activated protein kinase kinase kinase 3; MEK5, mitogen-activated protein kinase 5; ERK5, extracellular signal-related kinase 5; c-Myb, MYB proto-oncogene (transcription factor), MyD88, myeloid differentiation primary response 88; IKKα, inhibitor of nuclear factor kappa-B kinase subunit alpha; IKKβ, inhibitor of nuclear factor kappa-B kinase subunit beta; NEMO, NF-kappa-B essential modulator;Iκβα, inhibitor of nuclear factor kappa B; p50, NF-κβ1. p65, v-rel avian reticuloendotheliosis viral oncogene homolog A; p38, p38 mitogen-activated protein kinase; CYLD, CYLD lysine 63 deubiquitinase; HOXA5, homeobox A5; p53, tumor protein 53; JNK1/2, c-Jun N-terminal kinase 1/2; AP-1, activator protein 1; P, phosphate; Ub, ubiquitin. The graphics were designed on BioRender
